Organism: Homo sapiens
Source: CollecTRI
Content: signed transcription factor to target gene interactions collected from curated and text-mined resources

Activated targets (1):
- INS (insulin): ExTRI, GEREDB; PMID 15048808

Repressed targets (1):
- EPHB1 (EPH receptor B1): GEREDB; PMID 15537545

Transcription factor: ISL2 (ISL LIM homeobox 2)
